MNXR122894: reaction in the MetaNetX namespace

Reaction: H(+) + 34a-Deoxy-rifamycin W + NADPH = NADP(+) + Proansamycin X
Mass and charge balanced.
Compounds:
- H(+) (MNXM1; mnx:PROTON), H, charge 1, SMILES [H+]
- 34a-Deoxy-rifamycin W (MNXM730966; chebi:34349), C35H45NO10, charge 0, SMILES CC1=C(O)C2=C3C(=O)C=C(NC(=O)/C(C)=C\C=C\[C@H](C)[C@H](O)[C@@H](C)[C@@H](O)[C@@H](C)[C@H](O)[C@H](C)[C@@H](O)[C@@H](C)/C=C(\C)C2=O)C(=O)C3=C1O
- NADPH (MNXM738702; chebi:57783), C21H26N7O17P3, charge -4, SMILES NC(=O)C1=CN([C@@H]2O[C@H](COP(=O)([O-])OP(=O)([O-])OC[C@H]3O[C@@H](N4C=NC5=C4N=CN=C5N)[C@H](OP(=O)([O-])[O-])[C@@H]3O)[C@@H](O)[C@H]2O)C=CC1
- NADP(+) (MNXM5; chebi:58349), C21H25N7O17P3, charge -3, SMILES NC(=O)C1=CC=C[N+]([C@@H]2O[C@H](COP(=O)([O-])OP(=O)([O-])OC[C@H]3O[C@@H](N4C=NC5=C4N=CN=C5N)[C@H](OP(=O)([O-])[O-])[C@@H]3O)[C@@H](O)[C@H]2O)=C1
- Proansamycin X (MNXM740235; keggC:C12176), C35H47NO10, charge 0, SMILES C/C1=C/C=C/[C@H](C)[C@H](O)[C@@H](C)[C@@H](O)[C@@H](C)[C@H](O)[C@H](C)[C@@H](O)[C@@H](C)/C=C(\C)C(=O)C2=C(O)C(C)C(O)C3=C2C(=O)C=C(NC1=O)C3=O
EC numbers: 1.3.1

The same reaction in each source database:
- MetaCyc RXN-9605: proansamycin X + NADP+ => 34alpha-deoxy-rifamycin W + NADPH + H+
